Automatic matches of the figure's words to Homo sapiens gene names (unchecked): BMP6, TMPRSS6, HJV, STAT3, SMAD5, SMAD1

Caption: We propose that in addition to being stimulated by several signals that regulate hepcidin such as iron, BMP6, erythropoeitic drive, and hypoxia, TMPRSS6 expression is also inhibited indirectly by IL-6. IL-6 stimulates hepcidin expression through the induction of STAT3 phosphorylation and through the stimulation of the BMP6-HJV-SMAD pathway activity, leading to binding of p-STAT3 on STAT3-responsive element (STAT3-RE) and SMAD complexes to BMP-responsive elements (BMP-REs) on the hepcidin promoter. In parallel, inflammation through IL-6 and/or through another non-identified cytokine, inhibits the STAT5 phosphorylation leading to a decrease of P-STAT5 binding on the STAT5-responsive element (STAT5-RE) of the TMPRSS6 promoter resulting in a decrease of TMPRSS6 expression. TMPRSS6 is a negative feedback inhibitor of BMP-SMAD pathway activity and hepcidin expression by cleaving the BMP co-receptor HJV. By inhibiting this negative feedback, TMPRSS6 participates to the hepcidin increase in response to IL-6.
Paper: Inflammation Regulates TMPRSS6 Expression via STAT5. Delphine Meynard, et al. PLoS One. 2013;8(12):e82127. PMC3871639, F5
Pathway figure: Inflammation Regulates TMPRSS6 Expression via STAT5
